Kinetic measurements of one enzymatic reaction
Bacteroides ovatus: beta-glucosidase (EC 3.2.1.21), BACOVA_02644 (A7LXS8). Source: A discrete genetic locus confers xyloglucan metabolism in select human gut Bacteroidetes (PMID 24463512).
  forward direction; rate law Michaelis-Menten; recombinant; pH 7.6, 37 °C; kcat/Km(Cellohexaose) 900 M^-1 s^-1, kcat 0.62 ± 0.15 s^-1, Km(Cellohexaose) 0.000698 ± 0.00052 M, concentration(Cellohexaose) 0 to 0.008 M, concentration(unknown compound) 2e-07 to 2e-06 M
Bacteroides ovatus: beta-glucosidase (EC 3.2.1.21), BACOVA_02659 (A7LXU3). Source: A discrete genetic locus confers xyloglucan metabolism in select human gut Bacteroidetes (PMID 24463512).
  forward direction; rate law Michaelis-Menten; recombinant; pH 7.6, 37 °C; Km(Cellohexaose) 0.00047 ± 0.00021 M, concentration(Cellohexaose) 0 to 0.008 M, kcat 4.91 ± 0.71 s^-1, concentration(unknown compound) 2e-07 to 2e-06 M, kcat/Km(Cellohexaose) 1.04e+04 M^-1 s^-1
Candida albicans: glucan 1,3-beta-glucosidase (EC 3.2.1.58), XOG1 (P29717). Source: Hydrolase and transferase activities of the beta-1,3-exoglucanase of Candida albicans (PMID 10469155).
  forward direction; rate law Michaelis-Menten; pH 5.6, 30 °C; Km(Cellohexaose) 0.012 M, concentration(Cellohexaose) 0.0002 to 0.008 M, kcat/Km(Cellohexaose) 15 M^-1 s^-1, kcat 0.18 s^-1
Hordeum vulgare: beta-mannosidase (EC 3.2.1.25), B5A496. Source: Rice family GH1 glycoside hydrolases with beta-D-glucosidase and beta-D-mannosidase activities (PMID 19766588).
  forward direction; tissue germ; rate law Michaelis-Menten; recombinant; pH 4, 30 °C; Km(Cellohexaose) 0.00023 ± 1e-05 M, concentration(Cellohexaose) 0.0001 to 0.09 M, kcat/Km(Cellohexaose) 5.4e+04 ± 2000 M^-1 s^-1, kcat 13.1 ± 0.08 s^-1, concentration(unknown compound) 2e-08 to 1e-07 M
Hordeum vulgare: glucan 1,4-beta-glucosidase (EC 3.2.1.74).
  forward direction; rate law Michaelis-Menten; pH 5, 37 °C; Km(Cellohexaose) 0.00029 ± 2e-05 M, kcat/Km(Cellohexaose) 4.069e+04 ± 140 M^-1 s^-1, kcat 11.8 ± 0.77 s^-1
Oryza sativa: beta-glucosidase (EC 3.2.1.21), BGLU26 (A3BMZ5). Source: Rice family GH1 glycoside hydrolases with beta-D-glucosidase and beta-D-mannosidase activities (PMID 19766588).
  forward direction; tissue seedling; rate law Michaelis-Menten; recombinant; pH 4.5, 40 °C; concentration(Cellohexaose) 0.0001 to 0.09 M, kcat/Km(Cellohexaose) 2.9e+04 ± 3000 M^-1 s^-1, Km(Cellohexaose) 5e-05 ± 1e-05 M, kcat 1.31 ± 0.04 s^-1, concentration(unknown compound) 2e-08 to 1e-07 M
Oryza sativa: beta-glucosidase (EC 3.2.1.21), BGLU7 (Q75I93). Source: Beta-glucosidase, exo-beta-glucanase and pyridoxine transglucosylase activities of rice BGlu1 (PMID 14692878).
  forward direction; rate law Michaelis-Menten; recombinant; pH 5, 30 °C; kcat 16.93 ± 0.32 s^-1, Km(Cellohexaose) 0.00011 ± 1e-05 M, kcat/Km(Cellohexaose) 1.529e+05 ± 500 M^-1 s^-1
Oryza sativa: beta-glucosidase (EC 3.2.1.21), BGLU8 (Q75I94). Source: Rice family GH1 glycoside hydrolases with beta-D-glucosidase and beta-D-mannosidase activities (PMID 19766588).
  forward direction; tissue seedling; rate law Michaelis-Menten; recombinant; pH 5, 30 °C; concentration(Cellohexaose) 0.0001 to 0.09 M, kcat/Km(Cellohexaose) 1.75e+05 ± 5000 M^-1 s^-1, kcat 212 ± 2 s^-1, Km(Cellohexaose) 0.00012 ± 1e-05 M, concentration(unknown compound) 2e-08 to 1e-07 M

Reaction: H2O + Cellohexaose <-> D-Glucose + Cellopentaose (SABIO-RK)